Sgpp1 (Sphingosine-1-phosphate phosphatase 1, Q9JI99), Mus musculus
============================================================

Lipid metabolism enzyme curated in SwissLipids (SLP:000000381). Curated reactions: 1.

1. H2O + sphinganine 1-phosphate => octadecasphinganine + phosphate (RHEA:27515)